# BirA regulon

Organism: Clostridium botulinum A str. ATCC 3502
Source: RegPrecise 3
Regulator type: Transcription factor
Regulation mode: repressor
Size: 3 genes in 1 operons
Method: comparative genomics reconstruction; positions are relative to the first gene's start codon

Regulated operons:
- bioY1-bioB-bioD. Site: TTGTCAAC-(15)-GTTGACAA at -93 (score 9). Genes: bioY1 (CBO2260): Substrate-specific component BioY of biotin ECF transporter; bioB (CBO2259): Biotin synthase (EC 2.8.1.6); bioD (CBO2258): Dethiobiotin synthetase (EC 6.3.3.3).

Biological process: Biotin biosynthesis
Effector: Biotin
Regulator family: BirA
Regulator locus tag: CBO1117
Regulog: BirA - Clostridia-1
